Curated chemical-gene interactions, Comparative Toxicogenomics Database
Organism: Homo sapiens

Interactions in context:
- the compound binds to and results in increased activity of CNR1 protein (PMID 27547266, 29963207)
- the compound binds to and results in increased activity of CNR2 protein (PMID 27547266, 29963207)

Compound: N-(1-(aminocarbonyl)-2-methylpropyl)-1-(cyclohexylmethyl)-1H-indazole-3-carboxamide (MeSH C000606289)
